Equation: 3-dehydro-alpha-D-glucosyl beta-D-fructofuranoside + H2O = 3-dehydro-D-glucose + D-fructose
Left side:
- 3-dehydro-alpha-D-glucosyl beta-D-fructofuranoside [3-ketosucrose]: CHEBI:17429; formula C12H20O11, charge 0; SMILES O=C1[C@@H](O)[C@@H](O[C@]2(CO)O[C@H](CO)[C@@H](O)[C@@H]2O)O[C@H](CO)[C@H]1O
- H2O [water]: CHEBI:15377; formula H2O, charge 0; SMILES O
Right side:
- 3-dehydro-D-glucose: CHEBI:55402; formula C6H10O6, charge 0; SMILES O=C1[C@@H](O)C(O)O[C@H](CO)[C@H]1O
- D-fructose [D-fructofuranose]: CHEBI:37721; formula C6H12O6, charge 0; SMILES OC[C@H]1OC(O)(CO)[C@@H](O)[C@@H]1O
Reaction SMILES (left to right): O=C1[C@@H](O)[C@@H](O[C@]2(CO)O[C@H](CO)[C@@H](O)[C@@H]2O)O[C@H](CO)[C@H]1O.[H]O[H]>>O=C1[C@@H](O)C(O)O[C@H](CO)[C@H]1O.OC[C@H]1OC(O)(CO)[C@@H](O)[C@@H]1O
Status: approved, chemically balanced.

Literature: PMID:5438043, PMID:33657378

Enzyme classification: EC 3.2.1.218, alpha-3'-ketoglucosidase
Cross-references: MetaCyc 3-KETOGLUCOSIDASE-RXN; KEGG R13128
Rhea entry RHEA:78715.
